ACSM2B (Homo sapiens): relations recorded in Comparative Toxicogenomics Database
Gene-to-gene relations here were derived automatically, often by joining two papers through a shared chemical. They need not mean that one gene acts on the other.

ACSM2B is affected by CGP 52608 [PMID 28238834]; N-Nitrosopyrrolidine [PMID 32234424]; O-methyleugenol [PMID 32234424]; aflatoxin B1 [PMID 21641981, 22100608, 27153756]; benzo[a]pyrene [PMID 21871943, 26238291, 32234424]; bisphenol A [PMID 30903817]; copper(II) sulfate [PMID 19549813]; dicrotophos [PMID 28302478]; paracetamol [PMID 29067470]; perfluorononanoic acid [PMID 32588087]; sodium arsenite [PMID 29301061]; tris(2-butoxyethyl) phosphate [PMID 29024780]; urethane [PMID 28818685]; valproic acid [PMID 29154799, 29501571].
ACSM2B is in a complex with RORA.